MNXR153919: 3-dehydro-deoxycholic acid transport via sodium cotransport

Reaction: 3-dehydro-Deoxycholate [side 1] + 2 Na(+) [side 1] = 3-dehydro-Deoxycholate [side 2] + 2 Na(+) [side 2]
Mass and charge balanced. Transport between compartments.
Compounds:
- 3-dehydro-Deoxycholate (MNXM1091752; biggM:3dhdchol)
- Na(+) (MNXM27; chebi:29101), Na, charge 1, SMILES [Na+]

The same reaction in each source database:
- BiGG 3DHDCAt2 (3-dehydro-deoxycholic acid transport via sodium cotransport): 2 Sodium [cytosol] + 3-dehydro-Deoxycholate [cytosol] = 2 Sodium [extracellular] + 3-dehydro-Deoxycholate [extracellular]
